TSPAN13: innate immunity interactions
Curated in InnateDB. Organism: Homo sapiens.

NME2 physically associates with TSPAN13 promoter (physical association; TSPAN13 DNA). chromatin immunoprecipitation assay, epithelial cell of lung, lung adenocarcinoma cell line, PMID 25249619